MED23: innate immunity interactions
Curated in InnateDB. Organism: Homo sapiens.

IFIT2 interacts with MED23 (physical association; IFIT2 dna). chromatin immunoprecipitation assays, epithelial cell, cervical cancer cell line, PMID 12509459
MED23 interacts with IRF1 (physical association). chromatin immunoprecipitation assays, epithelial cell, cervical cancer cell line, PMID 15893730; cross-linking study, PMID 15893730